PIGBOS1 (Homo sapiens): relations recorded in Comparative Toxicogenomics Database

PIGBOS1 is affected by Lactic Acid [PMID 30851411]; aristolochic acid A [PMID 33212167]; doxorubicin [PMID 29803840].